Organism: Homo sapiens

Regulation collected from pathway and interaction resources:
- TWIST1 (Twist-related protein 1) induces transcription of [this gene product] [TransmiR; PMID 20732742, 21642433, 22983574, 25597482]
- NFKB1 (Nuclear factor NF-kappa-B p105 subunit) represses transcription of [this gene product] [TransmiR; PMID 22286762]
- PDLIM7 (PDZ and LIM domain protein 7) induces transcription of [this gene product] [TransmiR; PMID 20732742]
- TP53 (Cellular tumor antigen p53) induces transcription of [this gene product] [TransmiR; PMID 24256616]

Target: hsa-miR-10b-5p
Identifier: MIMAT0000254